Left side:
- 11,12-epoxy-(5Z,8Z,14Z)-eicosatrienoate [11,12-EET(1−)]: CHEBI:76625; formula C20H31O3, charge -1; SMILES CCCCC/C=C\CC1OC1C/C=C\C/C=C\CCCC(=O)[O-]
- reduced [NADPH--hemoprotein reductase]: GENERIC:11964; reactive part FMNH2 (CHEBI:57618)
- O2 [dioxygen]: CHEBI:15379; formula O2, charge 0; SMILES O=O
Right side:
- 20-hydroxy-11,12-epoxy-(5Z,8Z,14Z)-eicosatrienoate [11,12-epoxy-20-hydroxy-(5Z,8Z,14Z)-icosatrienoate]: CHEBI:137475; formula C20H31O4, charge -1; SMILES O=C([O-])CCC/C=C\C/C=C\CC1OC1C/C=C\CCCCCO
- oxidized [NADPH--hemoprotein reductase]: GENERIC:11965; reactive part FMN (CHEBI:58210)
- H2O [water]: CHEBI:15377; formula H2O, charge 0; SMILES O
- H(+) [hydron]: CHEBI:15378; formula H, charge 1; SMILES [H+]
Reaction SMILES (left to right): CCCCC/C=C\CC1OC1C/C=C\C/C=C\CCCC(=O)[O-].CC1=C(C)C=C2C(=C1)NC1=C(NC(=O)NC1=O)N2C[C@H](O)[C@H](O)[C@H](O)COP(=O)([O-])[O-].O=O>>O=C([O-])CCC/C=C\C/C=C\CC1OC1C/C=C\CCCCCO.CC1=C(C)C=C2C(=C1)/N=C1/C(=O)[N-]C(=O)N=C1N2C[C@H](O)[C@H](O)[C@H](O)COP(=O)([O-])[O-].[H]O[H].[H+]
Status: approved, chemically balanced.

Enzymes curated in Swiss-Prot (1 proteins, 1 organisms):
- Homo sapiens (Human): CYP4F3, Cytochrome P450 4F3 (Q08477; physiological direction left-to-right; experimental; PMID:15145985)

Literature: PMID:15145985

These participants make up RHEA:53576: 11,12-epoxy-(5Z,8Z,14Z)-eicosatrienoate + reduced [NADPH--hemoprotein reductase] + O2 = 20-hydroxy-11,12-epoxy-(5Z,8Z,14Z)-eicosatrienoate + oxidized [NADPH--hemoprotein reductase] + H2O + H(+)
